TH: pathway-derived functional interactions
Reactome functional interaction network. Organism: Homo sapiens.

- TH is acted on by [activation] MAPK11, MAPK14, MAPKAPK2, PPP2R5D.
- TH is acted on by [catalysis] PSMA3, PSMA5, PSMA6, PSMB10, UBE2L6.
- TH is acted on by [expression control] ATF1, CREB1, CREM, GLI1, HOXA4, HOXA5, TFAP2A.
- TH is functionally linked, without direction, to [same complex, shared input] PRKN.
- TH is inhibited by (-) [inhibition] SNCA.